Organism: Clostridium kluyveri (strain ATCC 8527 / DSM 555 / NBRC 12016 / NCIMB 10680 / K1)

Sub-pathway: spermidine from putrescine
Step 1 of 1: Polyamine aminopropyltransferase, gene speE (CKL_3157), UniProt A5N219, EC 2.5.1.16
  S-adenosyl 3-(methylsulfanyl)propylamine + putrescine = S-methyl-5'-thioadenosine + spermidine + H(+) [RHEA:12721]
  Location: Cytoplasm
  Evidence for the pathway: by sequence model

Pathway: spermidine biosynthesis (amine and polyamine biosynthesis) in Clostridium kluyveri (strain ATCC 8527 / DSM 555 / NBRC 12016 / NCIMB 10680 / K1).
